kaempferol glycoside biosynthesis (Arabidopsis) (MetaCyc pathway; reactions matched in BKMS-react)

1. UDP-alpha-D-glucose + kaempferol = UDP + kaempferol 7-O-beta-D-glucoside
   enzyme: o-dihydroxycoumarin 7-O-glucosyltransferase (EC 2.4.1.104); isoflavone 7-O-glucosyltransferase (EC 2.4.1.170) [Homo sapiens UGT3A1, UGT3A2; Mus musculus Ugt3a1, Ugt3a2]; flavanone 7-O-beta-glucosyltransferase (EC 2.4.1.185) [Homo sapiens UGT3A2; Mus musculus Ugt3a2]; flavonol 7-O-beta-glucosyltransferase (EC 2.4.1.237) [Arabidopsis thaliana UGT71C1, UGT71C4, UGT73B2, UGT74F1, UGT76E12, UGT89B1]; flavone 7-O-beta-glucosyltransferase (EC 2.4.1.81)
   note: natural substrates
   ids: MetaCyc RXN-8263; BRENDA BS321960
2. UDPglucose + kaempferol = UDP + kaempferol 3-O-glucoside
   enzyme: anthocyanidin 3-O-glucosyltransferase (EC 2.4.1.115); flavanone 7-O-beta-glucosyltransferase (EC 2.4.1.185) [Homo sapiens UGT3A2; Mus musculus Ugt3a2]; flavonol 7-O-beta-glucosyltransferase (EC 2.4.1.237) [Arabidopsis thaliana UGT71C1, UGT71C4, UGT73B2, UGT74F1, UGT76E12, UGT89B1]; phlorizin synthase (EC 2.4.1.357); flavonol 3-O-glucosyltransferase (EC 2.4.1.91) [Arabidopsis thaliana UGT71B1, UGT71C1, UGT71C4, UGT71D1, UGT73B3, UGT73B4, UGT73B5, UGT78D2, UGT76E12, UGT89B1]
   note: flavonol 3-O-glucosyltransferase; natural substrates
   ids: KEGG R06611; MetaCyc RXN1F-461; BRENDA BS323091
3. Kaempferol + UDP-L-rhamnose <=> Afzelin + UDP
   enzyme:  (EC 2.4.1)
   note: natural substrates
   ids: MetaCyc RXN1F-474
4. UDP-glucose + kaempferol 3-O-beta-D-glucoside = UDP + kaempferol 3-O-beta-D-glucosyl-(1-2)-beta-D-glucoside
   enzyme: flavonol-3-O-glucoside glucosyltransferase (EC 2.4.1.239); anthocyanidin 3-O-glucoside 2''-O-glucosyltransferase (EC 2.4.1.297)
   note: flavonol-3-O-glucoside glucosyltransferase; natural substrates
   ids: KEGG R06804; MetaCyc RXN-8289; BRENDA BS374840
5. UDP-glucose + kaempferol 3-O-glucoside = UDP + kaempferol 3,7-O-beta-D-diglucoside
   enzyme:  (EC 2.4.1); flavonol 7-O-beta-glucosyltransferase (EC 2.4.1.237) [Arabidopsis thaliana UGT71C1, UGT71C4, UGT73B2, UGT74F1, UGT76E12, UGT89B1]
   note: natural substrates
   ids: MetaCyc RXN-8270; BRENDA BS374842
6. UDP-glucose + kaempferol 3-O-glucoside = UDP + kaempferol 3-O-beta-D-glucosyl-(1->6)-beta-D-glucoside
   enzyme:  (EC 2.4.1); flavonol-3-O-glucoside glucosyltransferase (1-6 bonding) (EC 2.4.1.B78)
   note: natural substrates
   ids: MetaCyc RXN-13830; BRENDA BS456909
7. Afzelin + UDP-glucose <=> Kaempferol 3-O-rhamnoside-7-O-glucoside + UDP
   enzyme:  (EC 2.4.1)
   note: natural substrates
   ids: MetaCyc RXN-8266
8. UDP-beta-L-rhamnose + kaempferol 3-O-beta-D-glucoside = kaempferol-3-O-beta-D-glucopyranoside-7-O-alpha-L-rhamnopyranoside + UDP
   enzyme:  (EC 2.4.1)
   note: natural substrates
   ids: MetaCyc RXN1F-443
9. UDP-beta-L-rhamnose + kaempferol 3-O-beta-gentiobioside = kaempferol-3-O-beta-gentiobioside-7-O-alpha-L-rhamnoside + UDP + H+
   enzyme:  (EC 2.4.1)
   note: natural substrates
   ids: MetaCyc RXN-14008
10. UDP-beta-L-rhamnose + kaempferol 3-O-beta-D-glucosyl-(1->2)-beta-D-glucoside = kaempferol 3-O-beta-D-glucosyl-(1->2)-beta-D-glucoside-7-O-alpha-L-rhamnoside + UDP
   enzyme:  (EC 2.4.1)
   note: natural substrates
   ids: MetaCyc RXN-14009
11. UDP-beta-L-rhamnose + kaempferol-3-O-alpha-L-rhamnopyranoside = kaempferol-3,7-bis-O-alpha-L-rhamnoside + UDP
   enzyme:  (EC 2.4.1)
   note: natural substrates
   ids: MetaCyc RXN1F-475
Gene names in square brackets are Swiss-Prot proteins with that EC number.